Protein: ARID5B (AT-rich interaction domain 5B)
Species: Homo sapiens
Database: PhosphoSitePlus regulatory sites
UniProt: Q14865

Modified sites with a known effect (1):
- K336 dimethylation: YKYMKERkTPIERIP | domain ARID | function: molecular association, regulation | process: transcription, induced | protein binding: Mrf-2 (induced) | other binding: DNA (induced) | note: demethylation of Mrf-2 K336, complex is then targeted to promoters and removes repressive H3K9m2 | PMID 21532585
